Olfr1328 (MGI:MGI:3031162)
GO-CAM causal activity model. Organism: Mus musculus.

Annotated activities:
- Or10ak7 acts causally upstream of or within G protein-coupled receptor signaling pathway [sequence alignment: PMID 14611657]
- Or10ak7 acts causally upstream of or within sensory perception of smell [sequence alignment: PMID 14611657]
- Or10ak7 has olfactory receptor activity [sequence alignment: PMID 14611657]
Other statements:
- Or10ak7 (located in membrane) [sequence alignment: PMID 14611657]